L-methionine biosynthesis via salvage pathway in Drosophila ananassae (Fruit fly)

Class: Amino-acid biosynthesis

Sub-pathway: L-methionine from S-methyl-5-thio-alpha-D-ribose 1-phosphate
Step 1 of 6: Methylthioribose-1-phosphate isomerase, gene GF17194, UniProt B3M098, EC 5.3.1.23
  5-(methylsulfanyl)-alpha-D-ribose 1-phosphate = 5-(methylsulfanyl)-D-ribulose 1-phosphate [RHEA:19989]
  Location: Cytoplasm. Nucleus
  Function: Catalyzes the interconversion of methylthioribose-1-phosphate (MTR-1-P) into methylthioribulose-1-phosphate (MTRu-1-P).
  Evidence for the pathway: by sequence model
Step 2 of 6: Probable methylthioribulose-1-phosphate dehydratase, gene GF22600, UniProt B3MW09, EC 4.2.1.109
  5-(methylsulfanyl)-D-ribulose 1-phosphate = 5-methylsulfanyl-2,3-dioxopentyl phosphate + H2O [RHEA:15549]
  Cofactors: Zn(2+)
  Location: Cytoplasm
  Evidence for the pathway: by sequence model
Step 3 of 6: Enolase-phosphatase E1, gene GF16066, UniProt B3M173, EC 3.1.3.77
  5-methylsulfanyl-2,3-dioxopentyl phosphate + H2O = 1,2-dihydroxy-5-(methylsulfanyl)pent-1-en-3-one + phosphate [RHEA:21700]
  Cofactors: Mg(2+)
  Location: Cytoplasm. Nucleus
  Evidence for the pathway: by sequence model
Step 4 of 6: Enolase-phosphatase E1, gene GF16066, UniProt B3M173, EC 3.1.3.77
  5-methylsulfanyl-2,3-dioxopentyl phosphate + H2O = 1,2-dihydroxy-5-(methylsulfanyl)pent-1-en-3-one + phosphate [RHEA:21700]
  Cofactors: Mg(2+)
  Location: Cytoplasm. Nucleus
  Function: Bifunctional enzyme that catalyzes the enolization of 2,3-diketo-5-methylthiopentyl-1-phosphate (DK-MTP-1-P) into the intermediate 2-hydroxy-3-keto-5-methylthiopentenyl-1-phosphate (HK-MTPenyl-1-P), which is then dephosphorylated to form the acireductone 1,2-dihydroxy-3-keto-5-methylthiopentene (DHK-MTPene).
  Evidence for the pathway: by sequence model
